TRDMT1 (Homo sapiens): relations recorded in Comparative Toxicogenomics Database
This database curates links between chemicals and genes. Its gene-to-gene pairs are inferred by rule, often only because both genes are linked to the same chemical, so the cited papers may not show a direct effect.

TRDMT1 has its expression controlled by IFNA1 [PMID 20370541]; IFNA13 [PMID 20370541]; NOG [PMID 27188386].
TRDMT1 has its state changed by CXCL8 [PMID 25435355, 28238931]; HSPA1A [PMID 25435355, 31730894].
TRDMT1 is affected by (-)-epigallocatechin 3-gallate [PMID 22079256]; 2,3,7,8-tetrachlorodibenzodioxine [PMID 22574217]; 5-aza-2'-deoxycytidine [PMID 18676679]; CGP 52608 [PMID 28238834]; acrylamide [PMID 32763439]; aflatoxin B1 [PMID 27153756]; aristolochic acid A [PMID 33212167]; benzo[a]pyrene [PMID 20064835, 25435355]; benzo[e]pyrene [PMID 30157460]; bis(2-ethylhexyl) phthalate [PMID 31163220]; bisphenol A [PMID 27571134, 29906393, 31601247, 31715268, 33296240]; chromium(6+) [PMID 27793765]; curcumin [PMID 25644192]; cyclosporin A [PMID 27989131]; dorsomorphin [PMID 27188386]; doxorubicin [PMID 29803840]; ethyl methanesulfonate [PMID 23649840]; irinotecan [PMID 15956246]; mercury dichloride [PMID 27188386]; methapyrilene [PMID 30157460]; methyl methanesulfonate [PMID 23649840]; methylmercury chloride [PMID 28001369]; phenylmercury acetate [PMID 26272509, 27188386]; potassium chromate [PMID 22079256]; silicon dioxide [PMID 25895662].
TRDMT1 is affected by thimerosal [PMID 27188386]; trichostatin A [PMID 24935251, 26272509, 27188386]; urethane [PMID 28818685]; valproic acid [PMID 23179753, 25979313, 29154799]; vorinostat [PMID 27188386]; zidovudine [PMID 20370541].
TRDMT1 is in a complex with RORA.